Histidine ammonia-lyase (hal, UniProt A4FUP1)

Organism: not recorded
EC: 4.3.1.3

Reactions catalysed:
L-Histidine => Urocanic acid + Ammonia